An enzyme

This enzyme is Transferred to 3.1.27.3.
EC 2.7.7.26
Class: Transferases > Transferring phosphorus-containing groups > Nucleotidyltransferases

## Comment
Transferred entry: nicotinate-nucleotide adenylyltransferase. Now EC 3.1.27.3, ribonuclease T1

## History
EC 2.7.7.26 created 1961 as EC 3.1.4.8, transferred 1965 to EC 2.7.7.26, deleted 1972
